Organism: Homo sapiens
Source: DisGeNet, disease

Members (38):
- CCDC39, CCDC40, CCDC65, CCNO, CFAP298, DNAAF1, DNAAF11, DNAAF19, DNAAF2, DNAAF3, DNAAF4, DNAAF5, DNAAF6, DNAH1, DNAH11, DNAH5, DNAI1, DNAI2, DNAJB13, DNAL1, DRC1, GAS8, HYDIN, MCIDAS, NME8, ODAD1, ODAD2, ODAD3, ODAD4, OFD1, RPGR, RSPH1, RSPH3, RSPH4A, RSPH9, SPAG1, STK36, ZMYND10

Category: Kartagener Syndrome